Bitter taste receptors stimulate phagocytosis in human macrophages through calcium, nitric oxide, and cyclic-GMP signaling
Bitter taste receptors stimulate phagocytosis in human macrophages through calcium, nitric oxide, and cyclic-GMP signaling. Indiwari Gopallawa, et al. Cell Mol Life Sci. ;78(1):271-286. PMC7492447, F8

Model of T2R signaling in M0 MΦs. a Pathway diagram of T2R signaling investigated in this study, showing T2R inhibition of cAMP via Gαi and/or Gαgust isoforms. Gαi inhibits adenylyl cyclase while Gαgust activates phosphodiesterase (based on prior studies; not elucidated in this study), both of which inhibit cAMP production. As cAMP inhibits phagocytosis, the T2R pathway may promote phagocytosis when MΦs are co-stimulated with a cAMP elevating agonist by keeping cAMP levels reduced. Gβγ activation of phospholipase C (PLC), production of inositol trisphosphate (IP3), and elevation of calcium (Ca2+) activates eNOS and/or nNOS to produce nitric oxide (NO). NO activates soluble guanylyl cyclase (sGC) to produce cyclic-GMP (cGMP), which directly enhances phagocytosis. b Activation of MΦ T2Rs increases Ca2+, lowers cAMP, activates eNOS and nNOS, increases cGMP, and enhances phagocytosis. Acute increases in phagocytosis may also be activated by airway epithelial cell NO production. Figures created with Biorender.com
